# eIF3 complex (EIF3S6, EIF3S5, EIF3S4, EIF3S3, EIF3S6IP, EIF3S2, EIF3S9, EIF3S12, EIF3S10, EIF3S8, EIF3S1, EIF3S7, PCID1)

Organism: Homo sapiens
Source: CORUM
Purification: mass spectrometry studies of complexes
Reference: PMID 17322308

Four eIF3 subunits (h, i, k, and m) were found to dissociate preferentially and are therefore likely to be on the periphery of the complex (PMID:17322308). Each of 13 subunits of this complex present in stoichiometric amounts (PMID:17322308).

Subunits (13):
- EIF3L (eukaryotic translation initiation factor 3 subunit L): Eukaryotic translation initiation factor 3 subunit L
- EIF3C (eukaryotic translation initiation factor 3 subunit C): Eukaryotic translation initiation factor 3 subunit C
- EIF3I (eukaryotic translation initiation factor 3 subunit I): Eukaryotic translation initiation factor 3 subunit I
- EIF3F (eukaryotic translation initiation factor 3 subunit F): Eukaryotic translation initiation factor 3 subunit F
- EIF3G (eukaryotic translation initiation factor 3 subunit G): Eukaryotic translation initiation factor 3 subunit G
- EIF3J (eukaryotic translation initiation factor 3 subunit J): Eukaryotic translation initiation factor 3 subunit J
- EIF3E (eukaryotic translation initiation factor 3 subunit E): Eukaryotic translation initiation factor 3 subunit E
- EIF3K (eukaryotic translation initiation factor 3 subunit K): Eukaryotic translation initiation factor 3 subunit K
- EIF3A (eukaryotic translation initiation factor 3 subunit A): Eukaryotic translation initiation factor 3 subunit A
- EIF3H (eukaryotic translation initiation factor 3 subunit H): Eukaryotic translation initiation factor 3 subunit H
- EIF3B (eukaryotic translation initiation factor 3 subunit B): Eukaryotic translation initiation factor 3 subunit B
- EIF3D (eukaryotic translation initiation factor 3 subunit D): Eukaryotic translation initiation factor 3 subunit D
- EIF3M (eukaryotic translation initiation factor 3 subunit M): Eukaryotic translation initiation factor 3 subunit M

Functions: translational initiation
